Vitamin B6 metabolism (pae00750)

Organism: Pseudomonas aeruginosa PAO1
Source: PAMDB

Proteins:
4-hydroxythreonine-4-phosphate dehydrogenase (pdxA, PA0593); D-erythrose-4-phosphate dehydrogenase (epd, PA0551); Erythronate-4-phosphate dehydrogenase (pdxB, PA1375); Phosphoserine aminotransferase (serC, PA3167); Pyridoxamine kinase (pdxY, PA5516); Pyridoxine 5'-phosphate synthase (pdxJ, PA0773); Pyridoxine/pyridoxamine 5'-phosphate oxidase (pdxH, PA1049); Threonine synthase (thrC, PA3735)

Metabolites:
1-Deoxy-D-xylulose 5-phosphate; 2-Amino-3-oxo-4-phosphonooxybutyrate; 2-Oxo-3-hydroxy-4-phosphobutanoic acid; 3-Amino-2-oxopropyl phosphate; 4-Hydroxy-L-threonine; 4-Phospho-D-erythronate; ADP; Adenosine triphosphate; Ammonia; Carbon dioxide; D-Alanine; D-Erythrose 4-phosphate; D-Glutamic acid; D-Glyceraldehyde 3-phosphate; Glycolaldehyde; Hydrogen ion; Hydrogen peroxide; L-Glutamate; L-Threonine; NAD; NADH; O-Phospho-4-hydroxy-L-threonine; O-Phosphohomoserine; Oxoglutaric acid; Oxygen; Phosphate; Phosphohydroxypyruvic acid; Phosphoserine; Pyridoxal; Pyridoxal 5'-phosphate; Pyridoxamine; Pyridoxamine 5'-phosphate; Pyridoxine; Pyridoxine 5'-phosphate; Pyruvic acid; Succinic acid semialdehyde; Water; alpha-Ketoglutarate